CDC20: pathway-derived functional interactions
Reactome functional interaction network. Organism: Homo sapiens.

CDC20 acts on [catalysis, same complex, shared input] RPS27A, UBA52, UBB, UBC.
CDC20 acts on and is acted on by [catalysis, same complex, shared input] ANAPC1, ANAPC10, ANAPC11, ANAPC15, ANAPC16, ANAPC2, ANAPC4, ANAPC5, ANAPC7, BUB1B, BUB3, CDC16, CDC23, CDC26, CDC27, CDK1, MAD2L1, UBE2C, UBE2D1, UBE2E1, UBE2S.
CDC20 is acted on by [activation, catalysis, same complex, shared input] PLK1.
CDC20 is acted on by [catalysis, same complex, shared input] CCNB1.
CDC20 is acted on by [catalysis] ADRM1, CCNB2, ESPL1, PSMA1, PSMA2, PSMA3, PSMA4, PSMA5, PSMA6, PSMA7, PSMB1, PSMB2, PSMB3, PSMB4, PSMB5, PSMB6, PSMB7, PSMC1, PSMC2, PSMC3, PSMC4, PSMC5, PSMC6, PSMD1, PSMD11, PSMD12, PSMD13, PSMD14, PSMD2, PSMD3, PSMD6, PSMD7, PSMD8, SEM1.
CDC20 is acted on by [expression control] BRCA1.
CDC20 is functionally linked, without direction, to [same complex, same reaction, shared input] CDC42, DIAPH2.
CDC20 is functionally linked, without direction, to [same complex, shared input] AHCTF1, AURKB, B9D2, BIRC5, BTRC, BUB1, CDCA5, CDCA8, CENPA, CENPC, CENPE, CENPF, CENPH, CENPI, CENPK, CENPL, CENPM, CENPN, CENPO, CENPP, CENPQ, CENPS, CENPT, CENPU, CKAP5, CLASP1, CLASP2, CLIP1, CUL1, DSN1, DYNC1H1, DYNC1I1, DYNC1I2, DYNC1LI1, DYNC1LI2, DYNLL1, DYNLL2, EML4, ERCC6L, FBXO5, FZR1, INCENP, ITGB3BP, KIF18A, KIF2A, KIF2B, KIF2C, KNL1, KNTC1, MAD1L1, MAPRE1, MIS12, NDC80, NDE1, NDEL1, NEK2, NSL1, NUDC, NUF2, NUP107, NUP133, NUP160, NUP37, NUP43, NUP85, NUP98, PAFAH1B1, PDS5A, PDS5B, PMF1, PPP1CC, PTTG1, RAD21, RANBP2, RANGAP1, RCC2, RPS27, SEC13, SEH1L, SGO1, SGO2, SKA1, SKA2, SKP1, SMC1A, SMC3, SPC24, SPC25, SPDL1, STAG1, STAG2, TAOK1, WAPL, XPO1, ZW10, ZWILCH, ZWINT.
CDC20 is functionally linked, without direction, to [same complex] ANAPC13, USP44.